heart development enabled by pard6a, prom2, atp1a1a.2 (D. rerio)
Organism: Danio rerio
Type: Gene Ontology causal activity model

Activities:
1. activity of pard6a [mutant phenotype: PMID 34600492]
   is causally upstream of or within heart development [mutant phenotype: PMID 34600492]

2. activity of atp1a1a.2 [mutant phenotype: PMID 34600492]
   is causally upstream of or within heart development [mutant phenotype: PMID 34600492]

3. activity of prom2 [mutant phenotype: PMID 34600492]
   is causally upstream of or within heart development [mutant phenotype: PMID 34600492]

Gene products: atp1a1a.2, pard6a, prom2